Data on one enzyme class from the literature (BRENDA)

Morgenstein, R.M.; Clemmer, K.M.; Rather, P.N. Loss of the waaL O-antigen ligase prevents surface activation of the flagellar gene cascade in Proteus mirabilis (2010), J. Bacteriol., 192, 3213-3221.
Organisms: Proteus mirabilis, Proteus mirabilis PM7002
Natural substrates and products: a lipid-linked O antigen + a lipid A-core oligosaccharide -> a lipopolysaccharide + a polyisoprenyl diphosphate [Proteus mirabilis, Proteus mirabilis PM7002]
Function: malfunction (an enzyme mutant is unable to differentiate into a swarmer cell and fails to activate the flagellar gene cascade) [Proteus mirabilis]; physiological function (the enzyme is necessary for swarming but not for swimming) [Proteus mirabilis]

Morgenstein, R.M.; Rather, P.N. Role of the Umo proteins and the Rcs phosphorelay in the swarming motility of the wild type and an O-antigen (waaL) mutant of Proteus mirabilis (2012), J. Bacteriol., 194, 669-676.
Organisms: Proteus mirabilis, Proteus mirabilis HI4320
Natural substrates and products: a lipid-linked O antigen + a lipid A-core oligosaccharide -> a lipopolysaccharide + a polyisoprenyl diphosphate [Proteus mirabilis, Proteus mirabilis HI4320]
Function: malfunction (a transposon insertion in waaL, encoding O-antigen ligase results in a loss of swarming but not swimming motility. The waaL mutant fails to activate flhDC, the class 1 activator of the flagellar gene cascade, when grown on solid surfaces) [Proteus mirabilis]

Enzyme: EC 2.4.99.26: PMI3163.
Morgenstein 2010, Names used: rfaL [Proteus mirabilis]; waaL [Proteus mirabilis]
Morgenstein 2012, Protein: rfaL (B4F0X5) (PM7002) [Proteus mirabilis, Proteus mirabilis HI4320]
Morgenstein 2012, Names used: PMI3163 [Proteus mirabilis]; rfaL [Proteus mirabilis]; waaL [Proteus mirabilis]